MNXR106118: Resistance-Nodulation-Cell Division (RND)

Reaction: hydrogencarbonate [side 1] + leukotriene C4 [side 2] + Glutathionyl-leuc4 [side 1] = hydrogencarbonate [side 2] + leukotriene C4 [side 1] + Glutathionyl-leuc4 [side 2]
Mass and charge balanced. Transport between compartments.
EC numbers: 2.A.60.1.5

The same reaction in each source database:
- BiGG r2221 (Resistance-Nodulation-Cell Division (RND)): Bicarbonate [extracellular] + Leukotriene C4 ER [cytosol] + Glutathionyl-leuc4 [extracellular] = Bicarbonate [cytosol] + Leukotriene C4 ER [extracellular] + Glutathionyl-leuc4 [cytosol]
